Torsemide
Homo sapiens, Comparative Toxicogenomics Database, MeSH D000077786

Torsemide results in decreased activity of protein:
- SLC12A2 (PMID 29959396)

Interactions in context:
- ABCC4 promotes the reaction [[Arsenic Trioxide co-treated with Torsemide] results in increased abundance of arsenite] (PMID 37172335)
- ABCC4 promotes the reaction [[Arsenic Trioxide co-treated with Torsemide] results in increased abundance of Cacodylic Acid] (PMID 37172335)
- ABCC4 promotes the reaction [[Arsenic Trioxide co-treated with Torsemide] results in increased abundance of monomethylarsonic acid] (PMID 37172335)
- [Arsenic Trioxide co-treated with Torsemide] results in decreased expression of ABCC4 mRNA (PMID 37172335)
- CYP2C8 protein results in increased metabolism of Torsemide (PMID 15304522)
- Torsemide inhibits the reaction [Amiodarone results in decreased activity of CYP2C8 protein] (PMID 15304522)
- Torsemide inhibits the reaction [Fluoxetine results in decreased activity of CYP2C8 protein] (PMID 15304522)
- Torsemide inhibits the reaction [Isoniazid results in decreased activity of CYP2C8 protein] (PMID 15304522)
- Torsemide inhibits the reaction [Nortriptyline results in decreased activity of CYP2C8 protein] (PMID 15304522)
- Torsemide inhibits the reaction [Phenelzine results in decreased activity of CYP2C8 protein] (PMID 15304522)
- Torsemide inhibits the reaction [Verapamil results in decreased activity of CYP2C8 protein] (PMID 15304522)
- CYP2C9 protein results in increased hydroxylation of Torsemide (PMID 9110362)
- CYP2C9 protein results in increased metabolism of Torsemide (PMID 19082874)
- Torsemide inhibits the reaction [SLC12A2 protein results in increased uptake of Rubidium] (PMID 29959396)

Effects on cell and tissue processes:
- Torsemide results in increased positive regulation of urine volume, in Urine (PMID 19843838, 20882198, 7954549)
- Torsemide results in decreased regulation of blood pressure, in Cardiovascular System (PMID 1706990)
- Torsemide results in increased renal sodium excretion, in Urine (PMID 19843838, 20882198, 7954549)
